Organism: Clavibacter sepedonicus (Clavibacter michiganensis subsp. sepedonicus)

Member: Bifunctional protein GlmU, gene glmU (CMS2470), UniProt B0RHI9, EC 2.7.7.23, 2.3.1.157
  alpha-D-glucosamine 1-phosphate + acetyl-CoA = N-acetyl-alpha-D-glucosamine 1-phosphate + CoA + H(+) [RHEA:13725]
  N-acetyl-alpha-D-glucosamine 1-phosphate + UTP + H(+) = UDP-N-acetyl-alpha-D-glucosamine + diphosphate [RHEA:13509]
  Cofactors: Mg(2+)
  Location: Cytoplasm
  Function: Catalyzes the last two sequential reactions in the de novo biosynthetic pathway for UDP-N-acetylglucosamine (UDP-GlcNAc). The C-terminal domain catalyzes the transfer of acetyl group from acetyl coenzyme A to glucosamine-1-phosphate (GlcN-1-P) to produce N-acetylglucosamine-1-phosphate (GlcNAc-1-P), which is converted into UDP-GlcNAc by the transfer of uridine 5-monophosphate (from uridine 5-triphosphate), a reaction catalyzed by the N-terminal domain.
  Evidence for the pathway: by sequence model

Pathway: LPS lipid A biosynthesis (bacterial outer membrane biogenesis) in Clavibacter sepedonicus (Clavibacter michiganensis subsp. sepedonicus).
